Text mining of the figure suggests these Homo sapiens genes: NOTCH1, IGF1R, RUNX3, RUNX1

Caption: The Notch1 signalling pathway. (A) The binding of Notch1 ligand (DSL) with the Notch1 receptor activates two subsequent protease cleavages. Afterward, intracellular Notch1 (ICN1) translocates into the nucleus where it interacts with other coactivators in a protein complex for the induction of Notch1 target genes. ADAM = A disintegrin and metalloproteinase; MAML = mastermind-like protein; MP = metal-loproteinase; CSL = CBF1/Su(H)/Lag-1 transcription factor complex. (B) The Notch1 signalling pathway promotes leukemia stem cell (LSC) activity by upregulation of IGF1R and c-Myc target genes and the indirect downregulation of protein kinase C–theta (PKCθ). RUNX3/1 = runt-related transcription factor 3/1.
Paper: Targeting leukemia stem cells: which pathways drive self-renewal activity in T-cell acute lymphoblastic leukemia?. M. Belmonte, et al. Curr Oncol. 2016 Feb;23(1):34-41. PMC4754058, F1
Pathway figure: The Notch1 signalling pathway
